Pyruvate carboxylase deficiency
KEGG disease H00073
Category: Inherited metabolic disorder

Pyruvate carboxylase deficiency is an autosomal recessive disorder caused by deficient activity of pyruvate carboxylase, an enzyme that catalyzes conversion from pyruvate to oxaloacetate.

[Genes]
PC (pyruvate carboxylase)

[Pathways]
Pyruvate metabolism (hsa00620)
Citrate cycle (TCA cycle) (hsa00020)

[Networks]
Citrate cycle and pyruvate metabolism (nt06031)

[Parent group]
Secondary hyperammonemia

[Classification]
Human diseases in ICD-11 classification > 05 Endocrine, nutritional or metabolic diseases > Metabolic disorders > Inborn errors of metabolism > 5C53  Inborn errors of energy metabolism
Pathway-based classification of diseases > Carbohydrate metabolism > nt06031  Citrate cycle and pyruvate metabolism

[Cross-references]
ICD-11: 5C53.03
MeSH: D015324
OMIM: 266150

[References]
Wang D et al. The molecular basis of pyruvate carboxylase deficiency: mosaicism correlates with prolonged survival. Mol Genet Metab 95:31-8 (2008) doi:10.1016/j.ymgme.2008.06.006
Pithukpakorn M. Disorders of pyruvate metabolism and the tricarboxylic acid cycle. Mol Genet Metab 85:243-6 (2005) doi:10.1016/j.ymgme.2005.06.006
De Meirleir L. Defects of pyruvate metabolism and the Krebs cycle. J Child Neurol 17 Suppl 3:3S26-33; discussion 3S33-4 (2002) doi:10.1177/088307380201703S01
Carbone MA et al. Amerindian pyruvate carboxylase deficiency is associated with two distinct missense mutations. Am J Hum Genet 62:1312-9 (1998) PMID:9585612
